Polypeptide chain elongation in Staphylococcus aureus (strain JH1)

Class: Protein biosynthesis

Member: Elongation factor P, gene efp (SaurJH1_1620), UniProt A6U200
  Location: Cytoplasm
  Function: Involved in peptide bond synthesis. Stimulates efficient translation and peptide-bond synthesis on native or reconstituted 70S ribosomes in vitro. Probably functions indirectly by altering the affinity of the ribosome for aminoacyl-tRNA, thus increasing their reactivity as acceptors for peptidyl transferase.
  Evidence for the pathway: by sequence model
